AT1G17710, phosphoethanolamine/phosphocholine phosphatase (Arabidopsis thaliana)

Lipid-related gene in the LIPID MAPS Proteome Database (LMP010502). Gene ID 838347. UniProt Q9FZ62.

Synonyms: F11A6.5; F11A6_5
Alternate names: phosphoethanolamine/phosphocholine phosphatase
EC Number: 3.6.1.1
Catalytic Activity: Diphosphate + H(2)O = 2 phosphate.
Cofactor: Name=Mg(2+); Xref=ChEBI:CHEBI:18420; Evidence={ECO:0000250};
Function: Catalyzes the specific cleavage of pyrophosphate. {ECO:0000250}.
Similarity: Belongs to the HAD-like hydrolase superfamily. {ECO:0000305}.
Subunit: Tetramer. {ECO:0000250}.
KEGG pathways: Metabolic pathways; Vitamin B6 metabolism
Reactome pathways: Synthesis of PC; Synthesis of PE
GO function: inorganic diphosphatase activity (ISS); metal ion binding (IEA); phosphocholine phosphatase activity (IDA); phosphoethanolamine phosphatase activity (IDA)
GO process: dephosphorylation (IDA); protein tetramerization (ISS)
Domains: HAD-like domain; HAD-superfamily hydrolase, subfamily IB, PSPase-like; Phosphatase PHOSPHO-type; Pyridoxal phosphate phosphatase-related